S-adenosyl-L-methionine:1,4-alpha-D-glucan 6-O-methyltransferase
KEGG reaction R04396

[Equation]
S-Adenosyl-L-methionine + 1,4-alpha-D-Glucooligosaccharide <=> S-Adenosyl-L-homocysteine + Oligosaccharide containing 6-methyl-D-glucose units

[Compounds]
  S-Adenosyl-L-methionine (C00019, C15H22N6O5S)
  S-Adenosyl-L-homocysteine (C00021, C14H20N6O5S)
  1,4-alpha-D-Glucooligosaccharide (C04099, (C18H30O15)n)
  Oligosaccharide containing 6-methyl-D-glucose units (C04725, (C19H32O15)n)

[Substrate-product pairs]
  S-Adenosyl-L-methionine / S-Adenosyl-L-homocysteine (RC00003)
  1,4-alpha-D-Glucooligosaccharide / Oligosaccharide containing 6-methyl-D-glucose units (RC02123)

[Enzymes]
  polysaccharide O-methyltransferase (EC 2.1.1.18)
